Organism: Homo sapiens
Source: DIANA-TarBase

Experimentally supported targets (187):
AARS2, ABL1, ACBD5, ACSL4, ACVR1, ANKIB1, ANKRD52, ARL6IP1, ARPC1A, ASAP2, ASF1B, ASH1L, ATG16L1, ATG4B, ATP11B, ATP13A3, ATXN10, BAG5, BCAT1, BCL2L11, BICD2, BROX, BTBD3, CALM2, CC2D1B,
CCDC137, CCND2, CCNG2, CD99, CDC5L, CDKN1A, CDV3, CENPF, CLCN5, CMTR2, CNIH1, CNKSR3, CNOT1, CNOT2, COL5A3, COL6A3, CPEB4, CSNK1D, CYBRD1, DCAF13, DCBLD2, DCPS, DCUN1D3, DDX17, DDX3Y,
DDX5, DGKH, DHX30, DICER1, EIF3I, EIF5B, ELL2, ELOA, ERP44, EXOC5, FBXO34, FEZ2, FN1, FOSL2, FXR1, GAK, GMFB, GNAI2, GP2, HELB, HSPA8, HSPE1, IFI30, IFNLR1, IL6ST,
IRF1, ITGB8, JARID2, KANK2, KCNQ5, KDELR2, KDM2A, KIF2C, KLHL20, KMT2C, KNTC1, LDLR, LGALS8, LIPA, LMNA, LTBP1, MAP1B, MAP3K9, MB21D2, MBNL3, MIER1, MLLT6, MREG, MTHFD2, MTMR4,
MTMR6, MTMR9, MZT1, NABP1, NCEH1, NDUFA7, NFKB1, NIBAN1, NR2C1, NRP1, NUCKS1, OAS3, OSMR, OTUD3, PARP1, PDZD11, PHAF1, PHAX, PHF20, PIGS, PIK3R2, PLOD2, POLR2B, PPP3R1, PRKAA1,
PSAP, PTPN4, PUM2, RAB1A, RAB34, RAI14, RASA1, RBBP8, RDH11, RELCH, RNF24, RNF38, ROCK2, RUNX3, SBF2, SEPTIN2, SERPINE1, SERTAD2, SLAIN1, SLC41A3, SLC7A11, SMAD5, SMC4, SNAP25, SOD2,
SPATA2, SPPL2A, SRRM2, STAT3, STEAP4, STK38, STK4, STX6, SYNCRIP, SZRD1, TAOK1, TBL1XR1, TENM2, TENT5A, TET2, THOP1, TMEM9B, TXNIP, UBB, UBC, UBE2D3, UBE2W, UBE4B, UGT8, ULK2,
VEZF1, VGLL4, VHL, WBP1, WIPF2, WNK1, ZBTB35, ZBTB38, ZFP36, ZFYVE26, ZNF217, ZNF337

microRNA: hsa-miR-301a-3p
